Pathway: tRNA-queuosine biosynthesis
Organism: Staphylococcus aureus (strain MW2)

Class: tRNA modification

Member: S-adenosylmethionine:tRNA ribosyltransferase-isomerase, gene queA (MW1590), UniProt P65952, EC 2.4.99.17
  7-aminomethyl-7-carbaguanosine(34) in tRNA + S-adenosyl-L-methionine = epoxyqueuosine(34) in tRNA + adenine + L-methionine + 2 H(+) [RHEA:32155]
  Location: Cytoplasm
  Function: Transfers and isomerizes the ribose moiety from AdoMet to the 7-aminomethyl group of 7-deazaguanine (preQ1-tRNA) to give epoxyqueuosine (oQ-tRNA).
  Evidence for the pathway: by sequence model
Member: NADPH-dependent 7-cyano-7-deazaguanine reductase, gene queF (MW0690), UniProt Q7A1H9, EC 1.7.1.13
  7-aminomethyl-7-carbaguanine + 2 NADP(+) = 7-cyano-7-carbaguanine + 2 NADPH + 3 H(+) [RHEA:13409]
  Location: Cytoplasm
  Evidence for the pathway: by sequence model
Member: Queuine tRNA-ribosyltransferase, gene tgt (MW1589), UniProt P66906, EC 2.4.2.29
  7-aminomethyl-7-carbaguanine + guanosine(34) in tRNA = 7-aminomethyl-7-carbaguanosine(34) in tRNA + guanine [RHEA:24104]
  Cofactors: Zn(2+)
  Function: Catalyzes the base-exchange of a guanine (G) residue with the queuine precursor 7-aminomethyl-7-deazaguanine (PreQ1) at position 34 (anticodon wobble position) in tRNAs with GU(N) anticodons (tRNA-Asp, -Asn, -His and -Tyr). Catalysis occurs through a double-displacement mechanism. The nucleophile active site attacks the C1' of nucleotide 34 to detach the guanine base from the RNA, forming a covalent enzyme-RNA intermediate. The proton acceptor active site deprotonates the incoming PreQ1, allowing a nucleophilic attack on the C1' of the ribose to form the product. After dissociation, two additional enzymatic reactions on the tRNA convert PreQ1 to queuine (Q), resulting in the hypermodified nucleoside queuosine (7-(((4,5-cis-dihydroxy-2-cyclopenten-1-yl)amino)methyl)-7-deazaguanosine).
  Evidence for the pathway: by sequence model
